MNXR190744: Carnitine O-palmitoyltransferase

Reaction: (R)-carnitine (MNXM1105737) + hexadecanoyl-CoA (MNXM1106160) = CoA (MNXM727276) + O-hexadecanoyl-(R)-carnitine (MNXM730425)
Mass and charge balanced.
Compounds:
- (R)-carnitine (MNXM1105737; chebi:16347), C7H15NO3, charge 0, SMILES C[N+](C)(C)C[C@H](O)CC(=O)[O-]
- hexadecanoyl-CoA (MNXM1106160; chebi:57379), C37H62N7O17P3S, charge -4, SMILES CCCCCCCCCCCCCCCC(=O)SCCNC(=O)CCNC(=O)[C@H](O)C(C)(C)COP(=O)([O-])OP(=O)([O-])OC[C@H]1O[C@@H](N2C=NC3=C2N=CN=C3N)[C@H](O)[C@@H]1OP(=O)([O-])[O-]
- CoA (MNXM727276; chebi:57287), C21H32N7O16P3S, charge -4, SMILES CC(C)(COP(=O)([O-])OP(=O)([O-])OC[C@H]1O[C@@H](N2C=NC3=C2N=CN=C3N)[C@H](O)[C@@H]1OP(=O)([O-])[O-])[C@@H](O)C(=O)NCCC(=O)NCCS
- O-hexadecanoyl-(R)-carnitine (MNXM730425; chebi:17490), C23H45NO4, charge 0, SMILES CCCCCCCCCCCCCCCC(=O)O[C@H](CC(=O)[O-])C[N+](C)(C)C
EC numbers: 2.3.1.21 (carnitine O-palmitoyltransferase)

The same reaction in each source database:
- BiGG C160CPT1 (Carnitine O-palmitoyltransferase): Coenzyme A + L-Palmitoylcarnitine = L-Carnitine + Palmitoyl-CoA (n-C16:0CoA)
- BiGG C160CPT2 (C160 transport into the mitochondria): L-Carnitine + Palmitoyl-CoA (n-C16:0CoA) = Coenzyme A + L-Palmitoylcarnitine
- BiGG C160CPT2rbc (C160 reverse): L-Carnitine + Palmitoyl-CoA (n-C16:0CoA) = Coenzyme A + L-Palmitoylcarnitine
- BiGG r0434 (Palmitoyl-CoA:L-carnitine O-palmitoyltransferase Fatty acid metabolism): Coenzyme A + L-Palmitoylcarnitine = L-Carnitine + Palmitoyl-CoA (n-C16:0CoA)
- BiGG r0437 (Palmitoyl-CoA:L-carnitine O-palmitoyltransferase Fatty acid metabolism): Coenzyme A + L-Palmitoylcarnitine = L-Carnitine + Palmitoyl-CoA (n-C16:0CoA)
- KEGG R01923 (palmitoyl-CoA:L-carnitine O-palmitoyltransferase): Palmitoyl-CoA + L-Carnitine <=> CoA + L-Palmitoylcarnitine
- MetaCyc CARNITINE-O-PALMITOYLTRANSFERASE-RXN: palmitoyl-CoA + L-carnitine <=> O-palmitoyl-L-carnitine + coenzyme A
- Rhea 12661: (R)-carnitine + hexadecanoyl-CoA = O-hexadecanoyl-(R)-carnitine + CoA
- SABIO-RK 1977: Palmitoyl-CoA + L-Carnitine = Coenzyme A + L-Palmitoylcarnitine
- ModelSEED rxn01409 (Palmitoyl-CoA:L-carnitine O-palmitoyltransferase; CPT; CPT I (carnitine palmitoyl transferase); CPT-A; CPT-B; CPTi; CPTo; L-carnitine palmitoyltransferase; R01923; acylcarnitine transferase; carnitine O-palmitoyltransferase; carnitine palmitoyltransferase; carnitine palmitoyltransferase I; carnitine palmitoyltransferase II; carnitine palmitoyltransferase-A; outer malonyl-CoA inhibitable carnitine palmitoyltransferase; palmitoyl-CoA:L-carnitine O-palmitoyltransferase; palmitoylcarnitine transferase): Palmitoyl-CoA + Carnitine = CoA + L-Palmitoylcarnitine
